Cyclamates
Homo sapiens, Comparative Toxicogenomics Database, MeSH D003494

Cyclamates results in increased expression of mRNA:
- FGF1, IL1B (PMID 31655124)

Cyclamates binds to protein:
- TAS1R3 (PMID 17935609)

Cyclamates results in increased activity of protein:
- TRPV1 (PMID 17567713)

Interactions in context:
- Cyclamates binds to [TAS1R2 protein binds to TAS1R3 protein] (PMID 17168764)
- Cyclamates results in increased activity of [TAS1R3 protein binds to TAS1R2 protein] (PMID 17935609)
- lactisole inhibits the reaction [Cyclamates results in increased activity of [TAS1R3 protein binds to TAS1R2 protein]] (PMID 17935609)
- Cyclamates binds to and results in increased activity of TAS1R3 protein (PMID 20173092)

Effects on cell and tissue processes:
- [Cyclamates results in increased negative regulation of mitotic cell cycle] which results in decreased G2/M transition of mitotic cell cycle, in Human Umbilical Vein Endothelial Cells (PMID 31655124)
- [Cyclamates results in increased negative regulation of mitotic cell cycle] which results in increased mitotic S phase, in Human Umbilical Vein Endothelial Cells (PMID 31655124)
- Cyclamates results in increased negative regulation of mitotic cell cycle, in Human Umbilical Vein Endothelial Cells (PMID 31655124)
